LYS20 (SGD:S000002341)
Organism: Saccharomyces cerevisiae S288C
Type: Gene Ontology causal activity model

Annotated activities:
- LYS20 has homocitrate synthase activity [PMID 14984204]
- LYS20 acts in L-lysine biosynthetic process [PMID 18524920]
- LYS20 acts in DNA repair [PMID 25628362]
- LYS20 has zinc ion binding [PMID 30358795]
Other statements:
- LYS20 (located in mitochondrion) [PMID 16823961]
- LYS20 (located in nucleus) [PMID 11914276]